glucose and glucose-1-phosphate degradation

Organism: Mus musculus
Source: MouseCyc (gene list; steps from MetaCyc)

Steps:
1. H2O + α-D-glucopyranose 1-phosphate => phosphate + D-glucopyranose (EC 3.1.3.10; GLUCOSE-1-PHOSPHAT-RXN; location: periplasm (sensu Gram-negative Bacteria), cytosol)
2. a ubiquinone [inner membrane (sensu Gram-negative Bacteria)] + D-glucopyranose [out] => a ubiquinol [inner membrane (sensu Gram-negative Bacteria)] + D-glucono-1,5-lactone [out] (EC 1.1.5.2; RXN0-6373; location: inner membrane (sensu Gram-negative Bacteria))
3. D-glucono-1,5-lactone + H2O => H+ + D-gluconate (EC 3.1.1.17; GLUCONOLACT-RXN; spontaneous)
4. D-glucopyranose + ATP => D-glucopyranose 6-phosphate + ADP + H+ (EC 2.7.1.1, 2.7.1.2; GLUCOKIN-RXN)
   follows step 1
5. α-D-glucopyranose 1-phosphate <=> D-glucopyranose 6-phosphate (EC 5.4.2.2; PHOSPHOGLUCMUT-RXN)

Genes (6): Pgm1, Pgm2l1, Pgm2, Pgm3, Pgm5, Gck

Identifier: GLUCOSE1PMETAB-PWY
Pathway class: Sugar Degradation
Linked pathways: α-D-glucopyranose 1-phosphate -> glycogen degradation I -> D-galactose degradation I (Leloir pathway)
Expected taxonomic range: Archaea; Eukaryota; Bacteria
References: PMID 21220783, 7012137, 7966338, 1856235, 14882337, 4625870, 12782623, 19028900, 9023215, 4711601, 1648777, 14275652, 20215780, 12179957, 3926746

Summary (from the reference record of this pathway):
General Background

It is well known that Escherichia coli can use glucose as a sole source of carbon and energy. The D isomer of glucose is widely found in nature and the β-D-glucopyranose anomer is predominant in aqueous solution [Franks87]. Exogenous β-D-glucopyranose enters the cell through outer membrane porins and is then actively transported into the cell via the inner membrane phosphotransferase system (PTS) which transforms it into β-D-glucose 6-phosphate as it crosses the cell membrane. β-D-glucose 6-phosphate is also produced biosynthetically during gluconeogenesis. β-D-glucose 6-phosphate is one of the basic precursor metabolites for biosynthetic pathways. It is also a substrate for the central degradative pathways glycolysis and the pentose phosphate cycle.

Escherichia coli can also grow on exogenously supplied glucose-1-phosphate (minimal medium containing glucose 1-phosphate) as sole carbon source [PMID 1648777]. Endogenous α-D-glucopyranose 1-phosphate is an intermediate in the metabolism of glycogen and D-galactose. It is a building block for the sugar nucleotide UDP-α-D-glucose, which is used in some biosynthetic pathways. Reviewed by Mayer, C. and W. Boos in [ECOSAL] (see below).

About This Pathway

The dashed line connecting D-glucose with β-D-glucopyranose is meant to show that the pathway is possible, but incompletely defined. The anomeric form (α or β) of the D-glucose product of EC 3.1.3.10 is not specified by the EC and it was not found in the literature for the indicated phosphatases. However, if α-D-glucopyranose is produced, it may either spontaneously convert to β-D-glucopyranose, or Escherichia coli aldose-1-epimerase (mutarotase, EC 5.1.3.3) could convert it to β-D-glucopyranose [PMID 7966338] and in [PMID 4711601].

Substrates β-D-glucopyranose and α-D-glucopyranose 1-phosphate may be derived from exogenous sources, or endogenously produced, as indicated by the input pathway links. In general, the ability to utilize sugars and their modes of utilization are strain-dependent in Escherichia coli.

Exogenous β-D-glucopyranose uptake via the PTS curbs the utilization of other exogenous sugars, which is known as the glucose effect. This effect is lost if β-D-glucopyranose becomes limiting. Under these conditions β-D-glucopyranose can also enter the cell without phosphorylation, via outer membrane porins and the Mgl ABC transporter (not shown).

Endogenous β-D-glucopyranose can be produced by pathways for the degradation of glucose-containing disaccharides such as maltose (see pathway glycogen degradation I) α,α-trehalose, α-lactose and melibiose, as shown in the pathway links. In contrast to exogenous β-D-glucopyranose which is phosphorylated by the PTS, endogenous β-D-glucopyranose is phosphorylated by glucokinase before entering central metabolism, as shown in the pathway links (in [PMID 9023215]). More recently, a role for glucokinase and glucose in a complex regulatory mechanism for maltose utilization involving Glk, MalT, Mlc and PtsG has been proposed [PMID 19028900].

It is possible that high levels of β-D-glucopyranose could accumulate inside the cell under certain conditions. It has been shown that the maltose acetyltransferase product of gene maa efficiently acetylates both maltose and β-D-glucopyranose (not shown). Evidence suggests that acetylation could be a detoxification mechanism in which acetylated β-D-glucopyranose diffuses from the cell [PMID 7012137, 1856235].

There is evidence that β-D-glucopyranose can be oxidized to D-glucono-1,5-lactone (glucono-δ-lactone) by inner membrane glucose dehydrogenase. However, the fate of the D-glucono-1,5-lactone remains unclear. It has been reported that membrane vesicles from glucose-grown Escherichia coli oxidized glucose to gluconate in the presence of pyrroloquinoline quinone, a cofactor for glucose dehydrogenase [PMID 3926746]. A gluconolactonase (EC 3.1.1.17) has been partially characterized in Escherichia coli, but its D-gluconate product was not specifically identified [PMID 4625870] and no gene encoding this enzyme has been identified. D-gluconate can be degraded by a glucose utilization pathway that was described early [PMID 14882337], as shown in the pathway link. In addition, more recent work suggested possible excretion of D-gluconate although this compound was not specifically identified [PMID 20215780].

α-D-glucopyranose 1-phosphate is reversibly converted by phosphoglucomutase to α-D-glucose 6-phosphate. α-D-glucopyranose 1-phosphate is used in glycogen biosynthesis (see glycogen biosynthesis I (from ADP-D-Glucose)) and is produced during glycogen degradation (see glycogen degradation I). α-D-glucose 6-phosphate may spontaneously convert to β-D-glucose 6-phosphate in the physiological pH range [PMID 14275652]. In addition, a glucose-6-phosphate 1-epimerase had been identified in Escherichia coli ATCC 9637 that could catalyze this production of β-D-glucose 6-phosphate.

Several phosphatases may catalyze the production of D-glucose (anomeric form unspecified) from α-D-glucopyranose 1-phosphate. The product of gene agp is a periplasmic enzyme that scavenges glucose and allows Escherichia coli to grow with glucose-1-phosphate as sole carbon source [PMID 1648777] and in [PMID 12782623].

Reviewed in Mayer, C. and W. Boos (2005) "Hexose/Pentose and Hexitol/Pentitol Metabolism." EcoSal module 3.4.1 [ECOSAL].
